MdcY regulon
Psychrobacter arcticum 273-4, RegPrecise 3

Biological process: Malonate metabolism
Regulator family: GntR/Others
Regulator locus tag: Psyc_1149
Regulog: MdcY - Moraxellaceae
Regulator type: Transcription factor
Size: 10 genes in 2 operons
Method: comparative genomics reconstruction; positions are relative to the first gene's start codon

Regulated operons:
Operon mdcY
  Site: TTGTATACAA at -21 (score 5.2)
  mdcY (Psyc_1149): Transcriptional regulator of malonate metabolism, GntR family
Operon mdcL-mdcM-mdcA-mdcC-mdcD-mdcE-mdcG-mdcB-mdcH
  Site: TTGTATACAA at -222 (score 5.2)
  mdcL (Psyc_1148): malonate transporter subunit
  mdcM (Psyc_1147): Malonate transporter subunit
  mdcA (Psyc_1146): Malonate decarboxylase alpha subunit
  mdcC (Psyc_1145): Malonate decarboxylase, delta subunit
  mdcD (Psyc_1144): Malonate decarboxylase beta subunit
  mdcE (Psyc_1143): Malonate decarboxylase gamma subunit
  mdcG (Psyc_1142): holo-ACP synthase, malonate decarboxylase-specific
  mdcB (Psyc_1141): Triphosphoribosyl-dephospho-CoA synthetase (EC 2.7.8.25)
  mdcH (Psyc_1140): Malonyl CoA acyl carrier protein transacylase (EC 2.3.1.39)
